Organism: Homo sapiens

Complexes listed under this subunit:
[this subunit], FTSJ1 [PDB; PDB:8y2o]
HT_SC_Cluster159: [this subunit], WDR6, FTSJ1 [Compleat]

Subunit: THADA